Organism: Homo sapiens
Source: CORUM
Cell line: HeLa S3 cells
Purification: mass spectrometry studies of complexes
Reference: PMID 16387653

Subunits (5):
- BRD1 (bromodomain containing 1): Bromodomain-containing protein 1
- ING5 (inhibitor of growth family member 5): Inhibitor of growth protein 5
- KAT6A (lysine acetyltransferase 6A): Histone acetyltransferase KAT6A
- MEAF6 (MYST/Esa1 associated factor 6): Chromatin modification-related protein MEAF6
- KAT6B (lysine acetyltransferase 6B): Histone acetyltransferase KAT6B

Complex: ING5 (BRPF2, MOZ, MORF) complex
ING5 HAT complexes interact with the MCM helicase and are essential for DNA replication to occur during S phase.ING subunits are probably crucial for acetylation of chromatin substrates. ING5 fractionates with two distinct complexes containing HBO1 or nucleosomal H3-specific MOZ/MORF HATs. Both MOZ/MORF-ING5 and HBO1-ING5 HAT complexes are important for DNA replication.
Synonyms: ING5 (BRPF2, KAT6A, KAT6B) complex
Functions: mitotic cell cycle; apoptotic process; regulation of cell cycle
